Reaction: 5-Hydroperoxy-6-trans-8,11,14-cis-eicosatetraenoate <-> H2O + Leukotriene A4 (SABIO-RK)